# MazE regulon

Organism: Escherichia coli K-12 MG1655
Source: RegulonDB 14.5
Regulator type: transcription factor
Targets: 3 genes (0 activated, 3 repressed, 0 both)
Sequences: binding site in capitals, flanks in lower case

MazE is an antitoxin that counteracts the MazF toxin . MazF exhibits ribonuclease activity toward single stranded RNA regions of sequence ACA, and the resulting degradation of cellular mRNA causes global translation inhibition . MazF exhibits RNase activity toward tmRNA, and tmRNA is involved in release of MazF-mediated cell growth inhibition . The mazEF system causes a "programmed cell death" response to stresses including starvation and antibiotics . The antitoxin, MazE, is subject to degradation by the ClpAP protease complex and exhibits a short (30 minute) half life, whereas the toxin, MazF, is much more stable .

Regulated transcription units and genes:
- mazEFG (promoter mazEp2): mazE, antitoxin of the MazF-MazE toxin-antitoxin system MazE; mazF, endoribonuclease toxin MazF; mazG, nucleoside triphosphate pyrophosphohydrolase
    repressor, site tacaatgtagATTGATATATACTGTATCTACATATgatagcggtt at -20.0 from the transcription start; strong evidence (binding of cellular extracts; site mutation; gene expression analysis). PMID 11071896, 8226627
    repressor, site aaatttgctcGTATCTACAATGTAGATTGATATATACtgtatctaca at -34.0 from the transcription start; strong evidence (binding of cellular extracts; site mutation; gene expression analysis). PMID 11071896
- mazEFG (promoter mazEp1): mazE, antitoxin of the MazF-MazE toxin-antitoxin system MazE; mazF, endoribonuclease toxin MazF; mazG, nucleoside triphosphate pyrophosphohydrolase
    repressor, site tacaatgtagATTGATATATACTGTATCTACATATgatagcggtt at -7.0 from the transcription start; strong evidence (binding of cellular extracts; site mutation; gene expression analysis). PMID 11071896, 8226627
    repressor, site aaatttgctcGTATCTACAATGTAGATTGATATATACtgtatctaca at -21.0 from the transcription start; strong evidence (binding of cellular extracts; site mutation; gene expression analysis). PMID 11071896

Encoded by: mazE
Also called: MazE; ChpR; ChpAI
Active forms: MazE antitoxin of the MazF-MazE toxin-antitoxin system / DNA-binding transcriptional repressor
